Relations of Homo sapiens TUBBP2 in Comparative Toxicogenomics Database, through Pathway Commons

TUBBP2 is affected by Acetylglucosamine [PMID 18047607]; chloropicrin [PMID 26352163]; tunicamycin [PMID 29453283]; zoledronic acid [PMID 24714768].